Reaction: UDP-alpha-D-xylose:3-O-[Rib-ol-P-Rib-ol-P-3-beta-D-GalNAc-(1->3)-beta-D-GlcNAc-(1->4)-O-6-P-alpha-D-Man]-Ser/Thr-[protein] xylosyltransferase
KEGG reaction R12244

## Equation
UDP-D-xylose + G13094 <=> UDP + G13095

## Pathways
Mannose type O-glycan biosynthesis (map00515)
Metabolic pathways (map01100)

## Modules
O-glycan biosynthesis, mannose type (core M3) (M00872)

## Enzymes
alpha-dystroglycan beta1,4-xylosyltransferase (EC 2.4.2.61)

## Orthologs
alpha-dystroglycan beta1,4-xylosyltransferase (TMEM5, RXYLT1, K21052): human RXYLT1

## Cross-references
RHEA: 15368 57883
